MNXR204066: reaction in the MetaNetX namespace

Reaction: UDP + 7-beta-OH-gliclazide-glucuronide + 2 H(+) = UDP-alpha-D-glucuronate + N-((5-hydroxyhexahydrocyclopenta[c]pyrrol-2(1H)-yl)carbamoyl)-4-methylbenzenesulfonamide
Mass and charge balanced.
Compounds:
- UDP (MNXM1102128; chebi:58223), C9H11N2O12P2, charge -3, SMILES O=C1C=CN([C@@H]2O[C@H](COP(=O)([O-])OP(=O)([O-])[O-])[C@@H](O)[C@H]2O)C(=O)N1
- 7-beta-OH-gliclazide-glucuronide (MNXM1560297; vmhM:7bhglzglc), C21H27N3O10S, charge -2, SMILES CC1=CC=C(S(=O)(=O)NC(=O)[N-]N2CC3CC(OC4OC(C(=O)[O-])C(O)C(O)C4O)CC3C2)C=C1
- H(+) (MNXM1; mnx:PROTON), H, charge 1, SMILES [H+]
- UDP-alpha-D-glucuronate (MNXM1104890; chebi:58052), C15H19N2O18P2, charge -3, SMILES O=C1C=CN([C@@H]2O[C@H](COP(=O)([O-])OP(=O)([O-])O[C@H]3O[C@H](C(=O)[O-])[C@@H](O)[C@H](O)[C@H]3O)[C@@H](O)[C@H]2O)C(=O)N1
- N-((5-hydroxyhexahydrocyclopenta[c]pyrrol-2(1H)-yl)carbamoyl)-4-methylbenzenesulfonamide (MNXM118569; chebi:188264), C15H21N3O4S, charge 0, SMILES CC1=CC=C(S(=O)(=O)NC(=O)NN2CC3CC(O)CC3C2)C=C1

The same reaction in each source database:
- VMH 7BHGLZGLChr: UDP-D-glucuronate + 7-beta-OH-gliclazide => h + UDP + 7-beta-OH-gliclazide-glucuronide
